Ortholog: 4,4'-diapolycopenoate synthase / 4,4'-diaponeurosporenal dehydrogenase
KEGG ortholog K25072
Symbol: crtNc, aldH
EC: 1.2.99.10, 1.2.99.-

[Reactions catalysed]
4,4'-Diaponeurosporen-4-al + Reduced acceptor + Oxygen <=> 4,4'-Diaponeurosporenic acid + Acceptor + H2O (R09728)
4,4'-Diapolycopenedial + 2 H2O + 2 Acceptor <=> 4,4'-Diapolycopene-4,4'-dioate + 2 Reduced acceptor (R11914)

[Pathways]
Carotenoid biosynthesis (map00906)
Metabolic pathways (map01100)
Biosynthesis of secondary metabolites (map01110)

[Modules]
Staphyloxanthin biosynthesis, bacteria, farnesyl-PP => staphyloxanthin (M01038)

[Functional classification]
Enzymes > 1. Oxidoreductases > 1.2  Acting on the aldehyde or oxo group of donors > 1.2.99  With unknown physiological acceptors > 1.2.99.10  4,4'-diapolycopenoate synthase

[Cross-references]
COG: COG1012

[References]
Steiger S et al. Annotation and functional assignment of the genes for the C30 carotenoid pathways from the genomes of two bacteria: Bacillus indicus and Bacillus firmus. Microbiology 161:194-202 (2015) doi:10.1099/mic.0.083519-0
Kim SH and Lee PC. Functional expression and extension of staphylococcal staphyloxanthin biosynthetic pathway in Escherichia coli. J Biol Chem 287:21575-83 (2012) doi:10.1074/jbc.M112.343020
